NUP188: pathway-derived functional interactions
Reactome functional interaction network. Organism: Homo sapiens.

NUP188 acts on [activation, catalysis, same complex, shared input] KPNB1, RAN.
NUP188 acts on [activation, catalysis] KPNA1.
NUP188 acts on [activation, same complex, shared input] ALYREF, CASC3, EIF4A3, MAGOH, MAGOHB, NCBP1, NCBP2, NXF1, NXF2, NXT1, POLDIP3, RBM8A, RNPS1, SRRM1, UPF3B, XPO1.
NUP188 acts on [activation, shared input] CDC40, CHTOP, DHX38, SARNP, SLU7, SRSF1, SRSF11, SRSF2, SRSF3, SRSF4, SRSF5, SRSF6, SRSF7, SRSF9, THOC1, THOC2, THOC3, THOC5, THOC6, THOC7, U2AF1, U2AF1L4, U2AF2, ZC3H11A.
NUP188 acts on [activation] CPSF1, CPSF2, CPSF3, CPSF4, DDX20, EIF4E, FIP1L1, GEMIN2, GEMIN4, GEMIN5, GEMIN6, GEMIN7, GEMIN8, PHAX, SLBP, SMN1, SNRPB, SNRPD1, SNRPD2, SNRPD3, SNRPE, SNRPF, SNRPG, SNUPN, SYMPK, WDR33.
NUP188 acts on [catalysis, same complex, shared input] RANBP2.
NUP188 acts on [catalysis, same complex] UBE2I.
NUP188 acts on [catalysis, same reaction] KPNA2.
NUP188 acts on [catalysis] AGO2, AURKB, BIRC5, CDCA8, GCK, GCKR, HDAC4, HIKESHI, HNRNPC, HSPA1B, INCENP, IPO8, KPNA3, KPNA4, KPNA5, KPNA7, MDM2, PML, SP100, SUMO1, SUMO2, SUMO3, TOP2A, XPOT.
NUP188 inhibits (-) [inhibition] IRF3, IRF7.
NUP188 is acted on by [catalysis] CCNB1, CCNB2, CDK1, NEK6, NEK9.
NUP188 is functionally linked, without direction, to [same complex, shared input] AAAS, AHCTF1, BANF1, HMGA1, NDC1, NPM1, NUP107, NUP133, NUP153, NUP155, NUP160, NUP205, NUP210, NUP214, NUP35, NUP37, NUP42, NUP43, NUP50, NUP54, NUP58, NUP62, NUP85, NUP88, NUP93, NUP98, POM121, POM121C, PSIP1, RAE1, SEC13, SEH1L, TPR.
NUP188 is functionally linked, without direction, to [same complex] RANGAP1.
NUP188 is functionally linked, without direction, to [same reaction] GLE1, PIAS3.
NUP188 is functionally linked, without direction, to [shared input] DYNC1H1, DYNC1I1, DYNC1I2, DYNC1LI1, DYNC1LI2, DYNLL1, DYNLL2.
NUP188 is inhibited by (-) [inhibition] ISG15.